N-hydroxyhistamine (cpd34670) in ModelSEED biochemistry

formula C5H9N3O, charge 0, mass 127.146; SMILES ONCCc1c[nH]cn1; InChIKey RQLLCBPTFACWDH-UHFFFAOYSA-N

MetaCyc CPD-21001

Formed in:
- NADPH + O2 + H+ + Histamine => H2O + NADP + N-hydroxyhistamine (rxn48121, EC 1.14.13.M66)
Consumed in:
- N-hydroxyhistamine + Salicylmethyloxazolinyl-PmsG <=> ACP + pre-pseudomonine (rxn42297)
- N-hydroxyhistamine + DHB-methyloxazolinyl-BasB <=> ACP + acinetobactin (rxn44995)
- N-hydroxyhistamine + DHB-thiazolinyl-PCP <=> ACP + anguibactin (rxn45653)